Diisohexadecanoylphosphatidylethanolamine (cpd15700) in ModelSEED biochemistry

formula C37H74NO8P, charge 0, mass 691.0

Formed in:
- 2 H+ + Diisohexadecanoylphosphatidylserine <=> CO2 + Diisohexadecanoylphosphatidylethanolamine (rxn10237, EC 4.1.1.65)
Consumed in:
- 0.01816 phosphatidylethanolamine ditetradecanoyl + 0.07327 phosphatidylethanolamine dihexadecanoyl + 0.02483 phosphatidylethanolamine dioctadecanoyl + 0.005699 Phosphatidylglycerol ditetradecanoyl + 0.02308 Phosphatidylglycerol dihexadecanoyl + 0.007846 Phosphatidylglycerol dioctadecanoyl + 0.05369 Diisoheptadecanoylphosphatidylethanolamine + 0.1262 Dianteisoheptadecanoylphosphatidylethanolamine + 0.008684 Diisotetradecanoylphosphatidylethanolamine + 0.1459 Diisopentadecanoylphosphatidylethanolamine + 0.2473 Dianteisopentadecanoylphosphatidylethanolamine + 0.0341 Diisohexadecanoylphosphatidylethanolamine + 0.008709 Triglucosyl-1,2 dipalmitoylglycerol + 0.002095 Triglucosyl-1,2 dimyristoylglycerol + 0.003029 Triglucosyl-1,2 distearoylglycerol + 0.006468 Triglucosyl-1,2 diisoheptadecanoylglycerol + 0.0152 Triglucosyl-1,2 dianteisoheptadecanoylglycerol + 0.001002 Triglucosyl-1,2 diisotetradecanoylglycerol + 0.0171 Triglucosyl-1,2 diisopentadecanoylglycerol + 0.02897 Triglucosyl-1,2 dianteisopentadecanoylglycerol + 0.004053 Triglucosyl-1,2 diisohexadecanoylglycerol + 0.01694 Diisoheptadecanoylphosphatidylglycerol + 0.03982 Dianteisoheptadecanoylphosphatidylglycerol + 0.002726 Diisotetradecanoylphosphatidylglycerol + 0.04589 Diisopentadecanoylphosphatidylglycerol + 0.07776 Dianteisopentadecanoylphosphatidylglycerol + 0.01074 Diisohexadecanoylphosphatidylglycerol + 0.01447 Diglucosyl-1,2 dipalmitoylglycerol + 0.003517 Diglucosyl-1,2 dimyristoylglycerol + 0.004989 Diglucosyl-1,2 distearoylglycerol + 0.0107 Diglucosyl-1,2 diisoheptadecanoylglycerol + 0.02515 Diglucosyl-1,2 dianteisoheptadecanoylglycerol + 0.001682 Diglucosyl-1,2 diisotetradecanoylglycerol + 0.02855 Diglucosyl-1,2 diisopentadecanoylglycerol + 0.04838 Diglucosyl-1,2 dianteisopentadecanoylglycerol + 0.006735 Diglucosyl-1,2 diisohexadecanoylglycerol + 0.01119 Monoglucosyl-1,2 dipalmitoylglycerol + 0.00276 Monoglucosyl-1,2 dimyristoylglycerol + 0.003807 Monoglucosyl-1,2 distearoylglycerol + 0.008216 Monoglucosyl-1,2 diisoheptadecanoylglycerol + 0.01931 Monoglucosyl-1,2 dianteisoheptadecanoylglycerol + 0.00132 Monoglucosyl-1,2 diisotetradecanoylglycerol + 0.02224 Monoglucosyl-1,2 diisopentadecanoylglycerol + 0.03768 Monoglucosyl-1,2 dianteisopentadecanoylglycerol + 0.005208 Monoglucosyl-1,2 diisohexadecanoylglycerol + 0.002845 Palmitoyllysylphophatidylglycerol + 0.0006934 Myristoyllysylphophatidylglycerol + 0.0009777 Stearoyllysylphophatidylglycerol + 0.0021 Isoheptadecanoyllysylphophatidylglycerol + 0.004935 Anteisoheptadecanoyllysylphophatidylglycerol + 0.0003316 Isotetradecanoyllysylphophatidylglycerol + 0.005621 Isopentadecanoyllysylphophatidylglycerol + 0.009523 Anteisopentadecanoyllysylphophatidylglycerol + 0.001324 Isohexadecanoyllysylphophatidylglycerol + 0.0005977 Palmitoylcardiolipin (B. subtilis) + 0.0001484 Myristoylcardiolipin (B. subtilis) + 0.0002022 Stearoylcardiolipin (B. subtilis) + 0.0004375 Isoheptadecanoylcardiolipin (B. subtilis) + 0.001028 Anteisoheptadecanoylcardiolipin (B. subtilis) + 0.001192 Isopentadecanoylcardiolipin (B. subtilis) + 0.002019 Anteisopentadecanoylcardiolipin (B. subtilis) + 0.0002781 Isohexadecanoylcardiolipin (B. subtilis) <=> Lipid composition of B. subtilis (rxn10201)
- 6.06e-05 phosphatidylethanolamine ditetradecanoyl + 5.57e-05 phosphatidylethanolamine dihexadecanoyl + 5.15e-05 phosphatidylethanolamine dioctadecanoyl + 5.78e-05 Phosphatidylglycerol ditetradecanoyl + 5.33e-05 Phosphatidylglycerol dihexadecanoyl + 4.95e-05 Phosphatidylglycerol dioctadecanoyl + 5.35e-05 Diisoheptadecanoylphosphatidylethanolamine + 5.35e-05 Dianteisoheptadecanoylphosphatidylethanolamine + 6.06e-05 Diisotetradecanoylphosphatidylethanolamine + 5.8e-05 Diisopentadecanoylphosphatidylethanolamine + 5.8e-05 Dianteisopentadecanoylphosphatidylethanolamine + 5.57e-05 Diisohexadecanoylphosphatidylethanolamine + 5.14e-05 Diisoheptadecanoylphosphatidylglycerol + 5.14e-05 Dianteisoheptadecanoylphosphatidylglycerol + 5.78e-05 Diisotetradecanoylphosphatidylglycerol + 5.55e-05 Diisopentadecanoylphosphatidylglycerol + 5.55e-05 Dianteisopentadecanoylphosphatidylglycerol + 5.33e-05 Diisohexadecanoylphosphatidylglycerol + 2.85e-05 Palmitoylcardiolipin (B. subtilis) + 3.11e-05 Myristoylcardiolipin (B. subtilis) + 2.63e-05 Stearoylcardiolipin (B. subtilis) + 2.74e-05 Isoheptadecanoylcardiolipin (B. subtilis) + 2.74e-05 Anteisoheptadecanoylcardiolipin (B. subtilis) + 2.97e-05 Isopentadecanoylcardiolipin (B. subtilis) + 2.97e-05 Anteisopentadecanoylcardiolipin (B. subtilis) + 2.85e-05 Isohexadecanoylcardiolipin (B. subtilis) <=> Generic lipid content (rxn11921)
- 0.0003477 Diisoheptadecanoylphosphatidylethanolamine + 0.0003937 Diisotetradecanoylphosphatidylethanolamine + 0.0003771 Diisopentadecanoylphosphatidylethanolamine + 0.0003618 Diisohexadecanoylphosphatidylethanolamine <=> Isobranched phosphatidylethanolamine (rxn12466)